SynGO synapse annotation of Fgg
GO-CAM causal activity model. Organism: Mus musculus.
Rationale: The supplemental table S1 contains 1264 proteins identified in the PSD preparation (Synaptic junctional protein preparation). FIBG was found as Q8VCM7. Part of the fibrin matrix; currently a potential association with synapses is only based on several proteomic studies. Experimental description: Briefly adult mouse brains (2-16 months, 20 animals, 10 g wet weight) were homogenized ... p. 915

Annotated activities:
1. activity of Fgg [PMID 16452087]
   occurs in: synapse (part of brain) [PMID 16452087]

Gene products: Fgg